Cdon: innate immunity interactions
Curated in InnateDB. Organism: Mus musculus.

- Cdon physically interacts with Stat3 (physical interaction; Cdon dna). chromatin immunoprecipitation assays, fibroblast, embryonic fibroblast cell line, PMID 18065416